Type: protein
Organism: Homo sapiens

Targets:
[this protein] up-regulates the quantity of L-tyrosine zwitterion (small molecule) by chemical modification. PMID 28153798
[this protein] up-regulates the quantity of iodide (small molecule) by chemical modification. PMID 28153798
[this protein] down-regulates the quantity of 3,5-diiodo-L-tyrosine (small molecule) by chemical modification. PMID 28153798
[this protein] down-regulates the quantity of 3-iodo-L-tyrosine (small molecule) by chemical modification. PMID 28153798

Regulator: IYD
Identifier: Q6PHW0
Protein name: Iodotyrosine deiodinase 1